Kinetic measurements of one enzymatic reaction
Arabidopsis thaliana: ent-kaurene monooxygenase (EC 1.14.14.86), KO (Q93ZB2). Source: Characterization of the kaurene oxidase CYP701A3, a multifunctional cytochrome P450 from gibberellin biosynthesis (PMID 20698828).
  - forward direction; rate law Michaelis-Menten; recombinant; pH 8; Km(ent-Isokaurene) 1e-05 ± 2e-06 M, kcat/Km(ent-Isokaurene) 60 ± 13.33 l g^-1 s^-1, concentration(ent-Isokaurene) 0 to 0.00015 M, kcat 5.833e-07 ± 1.167e-07 mol s^-1 g^-1, concentration(NADPH) 5e-05 M

Reaction: H+ + NADPH + O2 + ent-Isokaurene <-> H2O + NADP+ + ent-Isokaur-15-en-19-ol (SABIO-RK)